mpv17 (ZFIN:ZDB-GENE-040426-1168)
Organism: Danio rerio
Type: Gene Ontology causal activity model

Annotated activities:
- mpv17 has no recorded molecular function [no data found: GO_REF:0000015]
- mpv17 acts causally upstream of or within iridophore differentiation [mutant phenotype: PMID 28760346]